Candidate Homo sapiens genes, from OCR of the figure and alias matching: EIF4E, RHEB, EIF4B, TSC2, BCR, SYK, CD19, CD37, RBL2, PTEN, BAD, MYB, MDM2, MPI, GRB2, SRF, MAX, TNF, ELK1, TRADD, GCK, FAS, DAXX, CD14, ECSIT, NLK

Caption: Distribution of common targets in the two most associated pathways. (A) Location of common targets in the PI3K-AKT signalling pathway. (B) Location of common targets in the MAPK signalling pathway. The rectangle represents the gene name, and the red rectangles are able to reflect the linkage of the common targets of SCL for IUA treatment in the signalling pathway
Paper: Mechanism of Smilax china L. in the treatment of intrauterine adhesions based on network pharmacology, molecular docking and experimental validation. Tingting Shi, et al. BMC Complement Med Ther. 2024;24(NA). PMC10996135, F6
Pathway figure: Distribution of common targets in the two most associated pathways
